Organism: Burkholderia cepacia (Pseudomonas cepacia)

Member: L-ornithine N(5)-monooxygenase, gene pvdA, UniProt O51940, EC 1.14.13.195
  L-ornithine + NADPH + O2 = N(5)-hydroxy-L-ornithine + NADP(+) + H2O [RHEA:41508]
  Cofactors: FAD
  Function: Catalyzes the conversion of L-ornithine to N(5)-hydroxyornithine, the first step in the biosynthesis of all hydroxamate-containing siderophores, such as ornibactin.
  Evidence for the pathway: experimental (PMID:10456885)

Pathway: ornibactin biosynthesis (siderophore biosynthesis) in Burkholderia cepacia (Pseudomonas cepacia).
